RPS29 (ribosomal protein S29)
Signalling relations curated in SPIKE. Organism: Homo sapiens.

Member of: 40S ribosomal complex (complex); Ribosomal proteins (family)
Interacts with: BCAR3 (Y2H) [PMID 17145710]; EXT2 (Y2H) [PMID 17145710, 17353931]; MPG (Y2H) [PMID 17145710]; CFLAR (Y2H) [PMID 17145710]; DDX56 (IP) [PMID 17353931]; ATG12 (Y2H) [PMID 17145710]; STYXL1 (Y2H) [PMID 17145710, 17353931]; ARF6 (Y2H) [PMID 17145710]; EIF1B (Y2H) [PMID 17145710, 17353931]; EIF4A2 (IP) [PMID 17353931]